Kinetic measurements of one enzymatic reaction
Zea mays: cytokinin dehydrogenase (EC 1.5.99.12), CKX1 (Q9T0N8). Source: Catalytic reaction of cytokinin dehydrogenase: preference fro quinones as electron acceptors (PMID 14965342).
  - forward direction; rate law Ternary Complex Mechanism; recombinant; pH 6.5, 37 °C; concentration(2,3-Dimethoxy-5-methyl-1,4-benzoquinone) 0.0005 M, concentration(4-Methoxybenzyladenine) 0.00015 M, concentration(unknown compound) 4.5e-09 to 7.3e-07 M, kcat 1 s^-1

Reaction: H2O + 2,3-Dimethoxy-5-methyl-1,4-benzoquinone + 4-Methoxybenzyladenine <-> Adenine + Reduced acceptor + 4-Methoxybenzaldehyde (SABIO-RK)
MetaNetX Reaction: MNXR132837